MNXR94958: 3-oxoacyl-[acyl-carrier-protein] synthase (n-C14:1)

Reaction: CO2 (MNXM13) + 3-oxo-cis-myristol-7-eoyl-[acyl-carrier protein] (MNXM6838) + acyl carrier protein = Cis-dodec-5-enoyl-[acyl-carrier protein] (n-C12:1) (MNXM163784) + carboxyacetyl-[acyl-carrier protein] (MNXM731937)
Not balanced or not checked.
Compounds:
- CO2 (MNXM13; chebi:16526), CO2, charge 0, SMILES O=C=O
- 3-oxo-cis-myristol-7-eoyl-[acyl-carrier protein] (MNXM6838; biggM:3ocmrs7eACP), C25H43N2O9PS*, charge -1, SMILES [*]OP(=O)([O-])OCC(C)(C)C(O)C(=O)NCCC(=O)NCCSC(=O)CC(=O)CCCC=CCCCCCC
- acyl carrier protein (named as in the source reaction)
- Cis-dodec-5-enoyl-[acyl-carrier protein] (n-C12:1) (MNXM163784; biggM:cddec5eACP), C23H41N2O8PS*, charge -1, SMILES [*]OP(=O)([O-])OCC(C)(C)C(O)C(=O)NCCC(=O)NCCSC(=O)CCCC=CCCCCCC
- carboxyacetyl-[acyl-carrier protein] (MNXM731937; chebi:17330), C3H3O3S*, charge 0, SMILES [*]SC(=O)CC(=O)O
EC numbers: 2.3.1.41 (beta-ketoacyl-[acyl-carrier-protein] synthase I)

The same reaction in each source database:
- BiGG 3OAS141 (3-oxoacyl-[acyl-carrier-protein] synthase (n-C14:1)): 3-oxo-cis-myristol-7-eoyl-[acyl-carrier protein] + Acyl carrier protein + CO2 CO2 = Cis-dodec-5-enoyl-[acyl-carrier protein] (n-C12:1) + H+ + Malonyl-[acyl-carrier protein]
